Curated chemical-gene interactions, Comparative Toxicogenomics Database (part 13 of 16)
Organism: Mus musculus

- [the compound deficiency co-treated with the compound] results in decreased expression of YAP1 mRNA (PMID 35307376)
- [sulforaphane affects the susceptibility to the compound] which affects the expression of YARS1 mRNA (PMID 30529165)
- the compound inhibits the reaction [the compound deficiency results in increased expression of YIPF4 mRNA] (PMID 22629407)
- the compound inhibits the reaction [the compound deficiency results in increased expression of YOD1 mRNA] (PMID 22629407)
- the compound inhibits the reaction [the compound deficiency results in increased expression of ZBTB44 mRNA] (PMID 22629407)
- [sulforaphane affects the susceptibility to the compound] which affects the expression of ZC3H4 mRNA (PMID 30529165)
- [sulforaphane affects the susceptibility to the compound] which affects the expression of ZDHHC16 mRNA (PMID 30529165)
- [sulforaphane affects the susceptibility to the compound] which affects the expression of ZER1 mRNA (PMID 30529165)
- the compound inhibits the reaction [the compound deficiency results in increased expression of ZFAND6 mRNA] (PMID 22629407)
- [sulforaphane affects the susceptibility to the compound] which affects the expression of ZFP101 mRNA (PMID 30529165)
- [sulforaphane affects the susceptibility to the compound] which affects the expression of ZFP810 mRNA (PMID 30529165)
- [sulforaphane affects the susceptibility to the compound] which affects the expression of ZMAT3 mRNA (PMID 30529165)
- [sulforaphane affects the susceptibility to the compound] which affects the expression of ZSCAN5B mRNA (PMID 30529165)
- [sulforaphane affects the susceptibility to the compound] which affects the expression of ZWINT mRNA (PMID 30529165)
- [sulforaphane affects the susceptibility to the compound] which affects the expression of ZXDA mRNA (PMID 30529165)

Effects on cell and tissue processes:
- AK1 gene mutant form inhibits the reaction [[the compound deficiency results in increased positive regulation of kinase activity] which results in increased adenosine kinase activity], in Heart (PMID 11390963)
- AK1 gene mutant form inhibits the reaction [[[the compound deficiency results in increased positive regulation of kinase activity] which results in increased adenosine kinase activity] which results in increased abundance of Adenosine Monophosphate], in Heart (PMID 11390963)
- [the compound deficiency results in increased positive regulation of kinase activity] which results in increased adenosine kinase activity, in Heart (PMID 11390963)
- [[the compound deficiency results in increased positive regulation of kinase activity] which results in increased adenosine kinase activity] which results in increased abundance of Adenosine Monophosphate, in Heart (PMID 11390963)
- [MFN2 protein results in increased aerobic respiration] which results in increased metabolism of the compound, in Spinal Cord, Motor Neurons, Cells, Cultured (PMID 25416777)
- (+)-JQ1 compound inhibits the reaction [the compound results in increased angiogenesis], in Retina (PMID 27044328)
- the compound results in increased angiogenesis, in Retina (PMID 27044328)
- 1-(3,4-dihydroxyphenyl)-3-(2-methoxyphenyl)prop-2-en-1-one inhibits the reaction [[the compound deficiency co-treated with Blood Glucose deficiency] results in increased apoptotic chromosome condensation], in Retinal Ganglion Cells (PMID 28063877)
- [the compound deficiency co-treated with Blood Glucose deficiency] results in increased apoptotic chromosome condensation, in Retinal Ganglion Cells (PMID 28063877)
- 1-(4-(6-bromobenzo(1,3)dioxol-5-yl)-3a,4,5,9b-tetrahydro-3H-cyclopenta(c)quinolin-8-yl)ethanone inhibits the reaction [the compound results in increased apoptotic process], in Retina, Astrocytes, Cells, Cultured (PMID 32996202)
- 2-(1,3-benzodioxol-5-yl)-N-(5-methyl-4-(1-(2-methylbenzoyl)-2,3-dihydroindol-5-yl)-1,3-thiazol-2-yl)acetamide affects the reaction [SGMS2 protein affects the reaction [the compound deficiency results in increased apoptotic process]], in Myocytes, Cardiac, Cells, Cultured (PMID 33111559)
- 2-(1,3-benzodioxol-5-yl)-N-(5-methyl-4-(1-(2-methylbenzoyl)-2,3-dihydroindol-5-yl)-1,3-thiazol-2-yl)acetamide inhibits the reaction [Isoflurane inhibits the reaction [[Glucose deficiency co-treated with the compound deficiency] results in increased apoptotic process]], in Cerebral Cortex, Neurons, Cells, Cultured (PMID 33508982)
- 2-(1,3-benzodioxol-5-yl)-N-(5-methyl-4-(1-(2-methylbenzoyl)-2,3-dihydroindol-5-yl)-1,3-thiazol-2-yl)acetamide promotes the reaction [[Glucose deficiency co-treated with the compound deficiency] results in increased apoptotic process], in Cerebral Cortex, Neurons, Cells, Cultured (PMID 33508982)
- 2-(1,3-benzodioxol-5-yl)-N-(5-methyl-4-(1-(2-methylbenzoyl)-2,3-dihydroindol-5-yl)-1,3-thiazol-2-yl)acetamide promotes the reaction [the compound deficiency results in increased apoptotic process], in Myocytes, Cardiac, Cells, Cultured (PMID 33111559)
- 4-(6-bromo-1,3-benzodioxol-5-yl)-3a,4,5,9b-3H-cyclopenta(c)quinoline inhibits the reaction [1-(4-(6-bromobenzo(1,3)dioxol-5-yl)-3a,4,5,9b-tetrahydro-3H-cyclopenta(c)quinolin-8-yl)ethanone inhibits the reaction [the compound results in increased apoptotic process]], in Retina, Astrocytes, Cells, Cultured (PMID 32996202)
- Catechin inhibits the reaction [[Glucose deficiency co-treated with the compound deficiency] results in increased apoptotic process], in Cerebral Cortex, Neurons, Cells, Cultured (PMID 26363153)
- Catechin promotes the reaction [Quercetin inhibits the reaction [[Glucose deficiency co-treated with the compound deficiency] results in increased apoptotic process]], in Cerebral Cortex, Neurons, Cells, Cultured (PMID 26363153)
- cyclopamine inhibits the reaction [polydatin inhibits the reaction [[the compound deficiency co-treated with Glucose deficiency] results in increased apoptotic process]], in Kidney Tubules, Epithelial Cells, Cells, Cultured (PMID 27481074)
- cyclopamine promotes the reaction [[the compound deficiency co-treated with Glucose deficiency] results in increased apoptotic process], in Kidney Tubules, Epithelial Cells, Cells, Cultured (PMID 27481074)
- [Glucose deficiency co-treated with the compound deficiency] results in increased apoptotic process, in Cerebral Cortex, Neurons, Cells, Cultured (PMID 26363153, 33508982)
- [Glucose deficiency co-treated with the compound deficiency] results in increased apoptotic process, in Neurons, Cell Line, Tumor (PMID 33759271)
- HIF1A protein affects the reaction [[Glucose deficiency co-treated with the compound deficiency] results in increased apoptotic process], in Neurons, Cell Line, Tumor (PMID 33759271)
- HIF1A protein affects the reaction [MIR186 mRNA affects the reaction [[Glucose deficiency co-treated with the compound deficiency] results in increased apoptotic process]], in Neurons, Cell Line, Tumor (PMID 33759271)
- Isoflurane inhibits the reaction [2-(1,3-benzodioxol-5-yl)-N-(5-methyl-4-(1-(2-methylbenzoyl)-2,3-dihydroindol-5-yl)-1,3-thiazol-2-yl)acetamide promotes the reaction [[Glucose deficiency co-treated with the compound deficiency] results in increased apoptotic process]], in Cerebral Cortex, Neurons, Cells, Cultured (PMID 33508982)
- Isoflurane inhibits the reaction [[Glucose deficiency co-treated with the compound deficiency] results in increased apoptotic process], in Cerebral Cortex, Neurons, Cells, Cultured (PMID 33508982)
- MIR186 mRNA affects the reaction [[Glucose deficiency co-treated with the compound deficiency] results in increased apoptotic process], in Neurons, Cell Line, Tumor (PMID 33759271)
- MIR186 mRNA inhibits the reaction [[Glucose deficiency co-treated with the compound deficiency] results in increased apoptotic process], in Neurons, Cell Line, Tumor (PMID 33759271)
- [the compound deficiency co-treated with Glucose deficiency] results in increased apoptotic process, in Cerebral Cortex, Neurons, Cells, Cultured (PMID 24682241)
- [the compound deficiency co-treated with Glucose deficiency] results in increased apoptotic process, in Neurons, Cell Line, Tumor (PMID 25238743)
- [the compound deficiency co-treated with Glucose deficiency] results in increased apoptotic process, in Kidney Tubules, Epithelial Cells, Cells, Cultured (PMID 27481074)
- the compound deficiency results in increased apoptotic process, in Myocytes, Cardiac, Cells, Cultured (PMID 31610156, 33111559)
- the compound deficiency results in increased apoptotic process, in Heart (PMID 24680926)
- the compound deficiency results in increased apoptotic process, in Skin, Cell Line, Tumor (PMID 24412703)
- the compound deficiency results in increased apoptotic process, in Hippocampus, Cells, Cultured (PMID 24846829)
- the compound results in increased apoptotic process, in Retina, Astrocytes, Cells, Cultured (PMID 32996202)
- PHLPP2 protein promotes the reaction [the compound deficiency results in increased apoptotic process], in Myocytes, Cardiac, Cells, Cultured (PMID 31610156)
- polydatin inhibits the reaction [[the compound deficiency co-treated with Glucose deficiency] results in increased apoptotic process], in Kidney Tubules, Epithelial Cells, Cells, Cultured (PMID 27481074)
- POMC protein promotes the reaction [the compound deficiency results in increased apoptotic process], in Skin, Cell Line, Tumor (PMID 24412703)
- Quercetin inhibits the reaction [[Glucose deficiency co-treated with the compound deficiency] results in increased apoptotic process], in Cerebral Cortex, Neurons, Cells, Cultured (PMID 26363153)
- Quercetin promotes the reaction [Catechin inhibits the reaction [[Glucose deficiency co-treated with the compound deficiency] results in increased apoptotic process]], in Cerebral Cortex, Neurons, Cells, Cultured (PMID 26363153)
- Resveratrol inhibits the reaction [[the compound deficiency co-treated with Glucose deficiency] results in increased apoptotic process], in Cerebral Cortex, Neurons, Cells, Cultured (PMID 24682241)
- SB 216763 inhibits the reaction [the compound deficiency results in increased apoptotic process], in Myocytes, Cardiac, Cells, Cultured (PMID 33111559)
- SB 216763 inhibits the reaction [SGMS2 protein promotes the reaction [the compound deficiency results in increased apoptotic process]], in Myocytes, Cardiac, Cells, Cultured (PMID 33111559)
- SGMS2 protein affects the reaction [the compound deficiency results in increased apoptotic process], in Myocytes, Cardiac, Cells, Cultured (PMID 33111559)
- SGMS2 protein promotes the reaction [the compound deficiency results in increased apoptotic process], in Myocytes, Cardiac, Cells, Cultured (PMID 33111559)
- SHH protein affects the reaction [polydatin inhibits the reaction [[the compound deficiency co-treated with Glucose deficiency] results in increased apoptotic process]], in Kidney Tubules, Epithelial Cells, Cells, Cultured (PMID 27481074)
- the compound deficiency results in decreased ATP biosynthetic process, in Embryonic Stem Cells (PMID 26723917)
- the compound deficiency results in decreased ATP-dependent activity, in Hippocampus, Cells, Cultured (PMID 24846829)
- 1-(4-(6-bromobenzo(1,3)dioxol-5-yl)-3a,4,5,9b-tetrahydro-3H-cyclopenta(c)quinolin-8-yl)ethanone inhibits the reaction [the compound results in increased autophagy], in Retina, Astrocytes, Cells, Cultured (PMID 32996202)
- 4-(6-bromo-1,3-benzodioxol-5-yl)-3a,4,5,9b-3H-cyclopenta(c)quinoline inhibits the reaction [1-(4-(6-bromobenzo(1,3)dioxol-5-yl)-3a,4,5,9b-tetrahydro-3H-cyclopenta(c)quinolin-8-yl)ethanone inhibits the reaction [the compound results in increased autophagy]], in Retina, Astrocytes, Cells, Cultured (PMID 32996202)
- the compound results in increased autophagy, in Retina, Astrocytes, Cells, Cultured (PMID 32996202)
- fasudil inhibits the reaction [the compound deficiency results in increased blood vessel remodeling], in Lung, Pulmonary Artery (PMID 30831131)
- the compound deficiency results in increased blood vessel remodeling, in Lung, Pulmonary Artery (PMID 30831131)
- Y 27632 inhibits the reaction [the compound deficiency results in increased blood vessel remodeling], in Lung, Pulmonary Artery (PMID 30831131)
- fasudil inhibits the reaction [the compound deficiency results in increased calcium ion import], in Pulmonary Artery (PMID 30831131)
- the compound deficiency results in increased calcium ion import, in Pulmonary Artery (PMID 30831131)
- RHOA protein affects the reaction [the compound deficiency results in increased calcium ion import], in Pulmonary Artery (PMID 30831131)
- Y 27632 inhibits the reaction [the compound deficiency results in increased calcium ion import], in Pulmonary Artery (PMID 30831131)
- [the compound deficiency co-treated with 2-(3,4-dimethoxybenzyl)-7-(1-(1-hydroxyethyl)-4-phenylbutyl)-5-methylimidazo(5,1-f)(1,2,4)triazin-4 (3H)-one co-treated with treprostinil] results in increased cAMP biosynthetic process, in Plasma (PMID 24899690)
- 2-(3,4-dimethoxybenzyl)-7-(1-(1-hydroxyethyl)-4-phenylbutyl)-5-methylimidazo(5,1-f)(1,2,4)triazin-4 (3H)-one inhibits the reaction [the compound deficiency results in increased cardiac muscle hypertrophy], in Heart Ventricles (PMID 24899690)
- the compound deficiency results in increased cardiac muscle hypertrophy, in Heart Ventricles (PMID 24899690)
- [racecadotril co-treated with 2-(3,4-dimethoxybenzyl)-7-(1-(1-hydroxyethyl)-4-phenylbutyl)-5-methylimidazo(5,1-f)(1,2,4)triazin-4 (3H)-one] inhibits the reaction [the compound deficiency results in increased cardiac muscle hypertrophy], in Heart Ventricles (PMID 24899690)
- the compound deficiency results in increased cell adhesion, in Hematopoietic Stem Cells (PMID 23486467)
- SORL1 protein affects the reaction [the compound deficiency results in increased cell adhesion], in Hematopoietic Stem Cells (PMID 23486467)
- Catechin inhibits the reaction [[Glucose deficiency co-treated with the compound deficiency] results in increased cell death], in Cerebral Cortex, Neurons, Cells, Cultured (PMID 26363153)
- Catechin promotes the reaction [Quercetin inhibits the reaction [[Glucose deficiency co-treated with the compound deficiency] results in increased cell death]], in Cerebral Cortex, Neurons, Cells, Cultured (PMID 26363153)
- [Glucose deficiency co-treated with the compound deficiency] results in increased cell death, in Cerebral Cortex, Neurons, Cells, Cultured (PMID 26363153)
- Melatonin inhibits the reaction [the compound deficiency results in increased cell death], in Cerebral Cortex, Neurons, Cells, Cultured (PMID 31325559)
- NFE2L2 protein affects the reaction [the compound results in increased cell death], in Lung (PMID 30529165)
- NFE2L2 protein affects the reaction [Plant Extracts inhibits the reaction [the compound results in increased cell death]], in Lung (PMID 30529165)
- NFE2L2 protein affects the reaction [sulforaphane inhibits the reaction [the compound results in increased cell death]], in Lung (PMID 30529165)
- the compound deficiency results in increased cell death, in Neurons (PMID 23973622)
- the compound deficiency results in increased cell death, in Cerebral Cortex, Neurons, Cells, Cultured (PMID 31325559)
- the compound results in increased cell death, in Lung (PMID 30529165)
- Plant Extracts inhibits the reaction [the compound results in increased cell death], in Lung (PMID 30529165)
- PTGDS gene mutant form inhibits the reaction [the compound deficiency results in increased cell death], in Neurons (PMID 23973622)
- Quercetin inhibits the reaction [[Glucose deficiency co-treated with the compound deficiency] results in increased cell death], in Cerebral Cortex, Neurons, Cells, Cultured (PMID 26363153)
- Quercetin promotes the reaction [Catechin inhibits the reaction [[Glucose deficiency co-treated with the compound deficiency] results in increased cell death]], in Cerebral Cortex, Neurons, Cells, Cultured (PMID 26363153)
- sulforaphane inhibits the reaction [the compound results in increased cell death], in Lung (PMID 30529165)
- 3-(5'-hydroxymethyl-2'-furyl)-1-benzylindazole promotes the reaction [the compound deficiency results in decreased cell population proliferation], in Retina, Cell Line, Transformed (PMID 24265542)
- [copper (II) diacetyl-di(N(4)-methylthiosemicarbazone) co-treated with the compound deficiency] results in decreased cell population proliferation, in Colon, Cell Line, Tumor (PMID 21315269)
- [the compound deficiency co-treated with Glucose deficiency] results in decreased cell population proliferation, in Neurons, Cell Line, Tumor (PMID 25238743)
- the compound deficiency results in decreased cell population proliferation, in Retina, Cell Line, Transformed (PMID 24265542)
- the compound results in decreased cell population proliferation, in 3T3 Cells (PMID 23034257)
- 1-(4-(6-bromobenzo(1,3)dioxol-5-yl)-3a,4,5,9b-tetrahydro-3H-cyclopenta(c)quinolin-8-yl)ethanone inhibits the reaction [the compound results in decreased cellular metabolic process], in Retina, Astrocytes, Cells, Cultured (PMID 32996202)
- 2-(1,3-benzodioxol-5-yl)-N-(5-methyl-4-(1-(2-methylbenzoyl)-2,3-dihydroindol-5-yl)-1,3-thiazol-2-yl)acetamide inhibits the reaction [Isoflurane inhibits the reaction [[Glucose deficiency co-treated with the compound deficiency] results in decreased cellular metabolic process]], in Cerebral Cortex, Neurons, Cells, Cultured, Extracellular Fluid (PMID 33508982)
- 2-(1,3-benzodioxol-5-yl)-N-(5-methyl-4-(1-(2-methylbenzoyl)-2,3-dihydroindol-5-yl)-1,3-thiazol-2-yl)acetamide promotes the reaction [[Glucose deficiency co-treated with the compound deficiency] results in decreased cellular metabolic process], in Cerebral Cortex, Neurons, Cells, Cultured, Extracellular Fluid (PMID 33508982)
- 4-(6-bromo-1,3-benzodioxol-5-yl)-3a,4,5,9b-3H-cyclopenta(c)quinoline inhibits the reaction [1-(4-(6-bromobenzo(1,3)dioxol-5-yl)-3a,4,5,9b-tetrahydro-3H-cyclopenta(c)quinolin-8-yl)ethanone inhibits the reaction [the compound results in decreased cellular metabolic process]], in Retina, Astrocytes, Cells, Cultured (PMID 32996202)
- [Glucose deficiency co-treated with the compound deficiency] results in decreased cellular metabolic process, in Neurons, Cell Line, Tumor (PMID 33759271)
- [Glucose deficiency co-treated with the compound deficiency] results in decreased cellular metabolic process, in Cerebral Cortex, Neurons, Cells, Cultured, Extracellular Fluid (PMID 33508982)
- HIF1A protein affects the reaction [[Glucose deficiency co-treated with the compound deficiency] results in decreased cellular metabolic process], in Neurons, Cell Line, Tumor (PMID 33759271)
- HIF1A protein affects the reaction [MIR186 mRNA affects the reaction [[Glucose deficiency co-treated with the compound deficiency] results in decreased cellular metabolic process]], in Neurons, Cell Line, Tumor (PMID 33759271)
- Isoflurane inhibits the reaction [2-(1,3-benzodioxol-5-yl)-N-(5-methyl-4-(1-(2-methylbenzoyl)-2,3-dihydroindol-5-yl)-1,3-thiazol-2-yl)acetamide promotes the reaction [[Glucose deficiency co-treated with the compound deficiency] results in decreased cellular metabolic process]], in Cerebral Cortex, Neurons, Cells, Cultured, Extracellular Fluid (PMID 33508982)
- Isoflurane inhibits the reaction [[Glucose deficiency co-treated with the compound deficiency] results in decreased cellular metabolic process], in Cerebral Cortex, Neurons, Cells, Cultured, Extracellular Fluid (PMID 33508982)
- MIR186 mRNA affects the reaction [[Glucose deficiency co-treated with the compound deficiency] results in decreased cellular metabolic process], in Neurons, Cell Line, Tumor (PMID 33759271)
- MIR186 mRNA inhibits the reaction [[Glucose deficiency co-treated with the compound deficiency] results in decreased cellular metabolic process], in Neurons, Cell Line, Tumor (PMID 33759271)
- NFE2L2 protein affects the reaction [PHLPP2 protein affects the reaction [the compound deficiency results in decreased cellular metabolic process]], in Myocytes, Cardiac, Cells, Cultured (PMID 31610156)
- the compound deficiency results in decreased cellular metabolic process, in Myocytes, Cardiac, Cells, Cultured (PMID 31610156, 33111559)
- the compound results in decreased cellular metabolic process, in Retina, Astrocytes, Cells, Cultured (PMID 32996202)
- PHLPP2 protein affects the reaction [the compound deficiency results in decreased cellular metabolic process], in Myocytes, Cardiac, Cells, Cultured (PMID 31610156)
- PHLPP2 protein promotes the reaction [the compound deficiency results in decreased cellular metabolic process], in Myocytes, Cardiac, Cells, Cultured (PMID 31610156)
- SGMS2 protein promotes the reaction [the compound deficiency results in decreased cellular metabolic process], in Myocytes, Cardiac, Cells, Cultured (PMID 33111559)
- TWS 119 inhibits the reaction [PHLPP2 protein promotes the reaction [the compound deficiency results in decreased cellular metabolic process]], in Myocytes, Cardiac, Cells, Cultured (PMID 31610156)
- [Glucose deficiency co-treated with the compound deficiency] results in decreased cellular respiration, in Cerebral Cortex, Neurons, Cells, Cultured (PMID 26363153)
- [Quercetin co-treated with Catechin] affects the reaction [[Glucose deficiency co-treated with the compound deficiency] results in decreased cellular respiration], in Cerebral Cortex, Neurons, Cells, Cultured (PMID 26363153)
- [the compound deficiency co-treated with Glucose deficiency] results in increased cellular response to DNA damage stimulus, in Neurons, Cell Line, Tumor (PMID 25238743)
- the compound promotes the reaction [XPC protein mutant form results in increased cellular response to DNA damage stimulus], in Embryo, Mammalian, Fibroblasts, Cells, Cultured (PMID 24084170)
- 1-(3,4-dihydroxyphenyl)-3-(2-methoxyphenyl)prop-2-en-1-one inhibits the reaction [[the compound deficiency co-treated with Blood Glucose deficiency] results in decreased cellular response to light stimulus], in Retina (PMID 28063877)
- LY96 promotes the reaction [[the compound deficiency co-treated with Blood Glucose deficiency] results in increased cellular response to light stimulus], in Retina (PMID 28063877)
- [the compound deficiency co-treated with Blood Glucose deficiency] results in decreased cellular response to light stimulus, in Retina (PMID 28063877)
- [the compound deficiency co-treated with 2-(3,4-dimethoxybenzyl)-7-(1-(1-hydroxyethyl)-4-phenylbutyl)-5-methylimidazo(5,1-f)(1,2,4)triazin-4 (3H)-one co-treated with racecadotril] results in increased cGMP biosynthetic process, in Plasma (PMID 24899690)
- the compound deficiency affects the reaction [3-((3-trifluoromethyl)phenyl)-5-((3-carboxyphenyl)methylene)-2-thioxo-4-thiazolidinone inhibits the reaction [Colforsin results in increased chloride transport]], in Nose, Epithelial Cells (PMID 25946147)
- the compound deficiency inhibits the reaction [Colforsin results in increased chloride transport], in Nose, Epithelial Cells (PMID 25946147)
- 1,2-Dihydroxybenzene-3,5-Disulfonic Acid Disodium Salt inhibits the reaction [the compound results in increased collagen biosynthetic process], in Lung (PMID 23517783)
- the compound results in increased collagen biosynthetic process, in Lung (PMID 23517783)
- Y 27632 inhibits the reaction [the compound results in increased collagen biosynthetic process], in Lung (PMID 23517783)
- CYP1B1 gene mutant form inhibits the reaction [the compound results in increased cytokine production involved in inflammatory response], in Lung (PMID 29939353)
- the compound results in increased cytokine production involved in inflammatory response, in Lung (PMID 29939353)
- [Blood Glucose deficiency co-treated with the compound deficiency] results in decreased cytoplasmic sequestering of NF-kappaB, in Microglia, Cell Line, Transformed (PMID 29560022)
- HU 308 inhibits the reaction [[Blood Glucose deficiency co-treated with the compound deficiency] results in decreased cytoplasmic sequestering of NF-kappaB], in Microglia, Cell Line, Transformed (PMID 29560022)
- iodopravadoline inhibits the reaction [peoniflorin inhibits the reaction [[Blood Glucose deficiency co-treated with the compound deficiency] results in decreased cytoplasmic sequestering of NF-kappaB]], in Microglia, Cell Line, Transformed (PMID 29560022)
- iodopravadoline promotes the reaction [[Blood Glucose deficiency co-treated with the compound deficiency] results in decreased cytoplasmic sequestering of NF-kappaB], in Microglia, Cell Line, Transformed (PMID 29560022)
- peoniflorin inhibits the reaction [[Blood Glucose deficiency co-treated with the compound deficiency] results in decreased cytoplasmic sequestering of NF-kappaB], in Microglia, Cell Line, Transformed (PMID 29560022)
- 2-(1,3-benzodioxol-5-yl)-N-(5-methyl-4-(1-(2-methylbenzoyl)-2,3-dihydroindol-5-yl)-1,3-thiazol-2-yl)acetamide inhibits the reaction [Isoflurane inhibits the reaction [[[Glucose deficiency co-treated with the compound deficiency] results in increased detection of oxidative stress] which results in decreased abundance of Glutathione]], in Cerebral Cortex, Neurons, Cells, Cultured (PMID 33508982)
- 2-(1,3-benzodioxol-5-yl)-N-(5-methyl-4-(1-(2-methylbenzoyl)-2,3-dihydroindol-5-yl)-1,3-thiazol-2-yl)acetamide inhibits the reaction [Isoflurane inhibits the reaction [[[Glucose deficiency co-treated with the compound deficiency] results in increased detection of oxidative stress] which results in increased abundance of Malondialdehyde]], in Cerebral Cortex, Neurons, Cells, Cultured (PMID 33508982)
- 2-(1,3-benzodioxol-5-yl)-N-(5-methyl-4-(1-(2-methylbenzoyl)-2,3-dihydroindol-5-yl)-1,3-thiazol-2-yl)acetamide inhibits the reaction [Isoflurane inhibits the reaction [[[Glucose deficiency co-treated with the compound deficiency] results in increased detection of oxidative stress] which results in increased abundance of Reactive the compound Species]], in Cerebral Cortex, Neurons, Cells, Cultured (PMID 33508982)
- 2-(1,3-benzodioxol-5-yl)-N-(5-methyl-4-(1-(2-methylbenzoyl)-2,3-dihydroindol-5-yl)-1,3-thiazol-2-yl)acetamide promotes the reaction [[[Glucose deficiency co-treated with the compound deficiency] results in increased detection of oxidative stress] which results in decreased abundance of Glutathione], in Cerebral Cortex, Neurons, Cells, Cultured (PMID 33508982)
- 2-(1,3-benzodioxol-5-yl)-N-(5-methyl-4-(1-(2-methylbenzoyl)-2,3-dihydroindol-5-yl)-1,3-thiazol-2-yl)acetamide promotes the reaction [[[Glucose deficiency co-treated with the compound deficiency] results in increased detection of oxidative stress] which results in increased abundance of Malondialdehyde], in Cerebral Cortex, Neurons, Cells, Cultured (PMID 33508982)
- 2-(1,3-benzodioxol-5-yl)-N-(5-methyl-4-(1-(2-methylbenzoyl)-2,3-dihydroindol-5-yl)-1,3-thiazol-2-yl)acetamide promotes the reaction [[[Glucose deficiency co-treated with the compound deficiency] results in increased detection of oxidative stress] which results in increased abundance of Reactive the compound Species], in Cerebral Cortex, Neurons, Cells, Cultured (PMID 33508982)
- [Glucose deficiency co-treated with the compound deficiency] results in increased detection of oxidative stress, in Cerebral Cortex, Neurons, Cells, Cultured (PMID 33508982)
- [[Glucose deficiency co-treated with the compound deficiency] results in increased detection of oxidative stress] which results in decreased abundance of Glutathione, in Cerebral Cortex, Neurons, Cells, Cultured (PMID 33508982)
- [[Glucose deficiency co-treated with the compound deficiency] results in increased detection of oxidative stress] which results in increased abundance of Malondialdehyde, in Cerebral Cortex, Neurons, Cells, Cultured (PMID 33508982)
- [[Glucose deficiency co-treated with the compound deficiency] results in increased detection of oxidative stress] which results in increased abundance of Reactive the compound Species, in Cerebral Cortex, Neurons, Cells, Cultured (PMID 33508982)
- Isoflurane inhibits the reaction [2-(1,3-benzodioxol-5-yl)-N-(5-methyl-4-(1-(2-methylbenzoyl)-2,3-dihydroindol-5-yl)-1,3-thiazol-2-yl)acetamide promotes the reaction [[[Glucose deficiency co-treated with the compound deficiency] results in increased detection of oxidative stress] which results in decreased abundance of Glutathione]], in Cerebral Cortex, Neurons, Cells, Cultured (PMID 33508982)
- Isoflurane inhibits the reaction [2-(1,3-benzodioxol-5-yl)-N-(5-methyl-4-(1-(2-methylbenzoyl)-2,3-dihydroindol-5-yl)-1,3-thiazol-2-yl)acetamide promotes the reaction [[[Glucose deficiency co-treated with the compound deficiency] results in increased detection of oxidative stress] which results in increased abundance of Malondialdehyde]], in Cerebral Cortex, Neurons, Cells, Cultured (PMID 33508982)
- Isoflurane inhibits the reaction [2-(1,3-benzodioxol-5-yl)-N-(5-methyl-4-(1-(2-methylbenzoyl)-2,3-dihydroindol-5-yl)-1,3-thiazol-2-yl)acetamide promotes the reaction [[[Glucose deficiency co-treated with the compound deficiency] results in increased detection of oxidative stress] which results in increased abundance of Reactive the compound Species]], in Cerebral Cortex, Neurons, Cells, Cultured (PMID 33508982)
- Isoflurane inhibits the reaction [[[Glucose deficiency co-treated with the compound deficiency] results in increased detection of oxidative stress] which results in decreased abundance of Glutathione], in Cerebral Cortex, Neurons, Cells, Cultured (PMID 33508982)
- Isoflurane inhibits the reaction [[[Glucose deficiency co-treated with the compound deficiency] results in increased detection of oxidative stress] which results in increased abundance of Malondialdehyde], in Cerebral Cortex, Neurons, Cells, Cultured (PMID 33508982)
- Isoflurane inhibits the reaction [[[Glucose deficiency co-treated with the compound deficiency] results in increased detection of oxidative stress] which results in increased abundance of Reactive the compound Species], in Cerebral Cortex, Neurons, Cells, Cultured (PMID 33508982)

Compound: Oxygen (MeSH D010100)
